A biochemical reaction

Equation:
3'-AMP + H2O <=> Adenosine + Orthophosphate

Compounds:
H2O (C00001, H2O)
Orthophosphate (C00009, H3PO4)
Adenosine (C00212, C10H13N5O4)
3'-AMP (C01367, C10H14N5O7P)

Substrate-product pairs:
Adenosine / 3'-AMP (RC00078)

Pathways:
Purine metabolism (map00230)
Metabolic pathways (map01100)

Name of this reaction: adenosine 3'-phosphate phosphohydrolase
KEGG reaction R01562

Enzymes:
3'-nucleotidase (EC 3.1.3.6)

Orthologs:
2',3'-cyclic-nucleotide 2'-phosphodiesterase / 3'-nucleotidase (cpdB, K01119): E. coli cpdB
5'/3'-nucleotidase (surE, K03787): Arabidopsis AT1G72880, AT4G14930; E. coli umpG
2',3'-cyclic-nucleotide 2'-phosphodiesterase / 3'-nucleotidase / 5'-nucleotidase (yfkN, K08693)

Cross-references:
RHEA: 27901
